Reuterin, Phenyllactic Acid, and Exopolysaccharides as Main Antifungal Molecules Produced by Lactic Acid Bacteria: A Scoping Review
Reuterin, Phenyllactic Acid, and Exopolysaccharides as Main Antifungal Molecules Produced by Lactic Acid Bacteria: A Scoping Review. Andrea Ponzio, et al. Foods. 2024 Mar;13(5). PMC10930965, F2

The dha operon metabolic pathway of reuterin
